Regulon: PA3899 regulon
Species: Pseudomonas aeruginosa PAO1
Database: Abasy Atlas
Regulator gene: RNA polymerase sigma factor

Activated targets (42):
- phuR (PA4710), heme/hemoglobin uptake outer membrane receptor PhuR: weak evidence
- pchR (PA4227), transcriptional regulator PchR: weak evidence
- pvdA (PA2386), L-ornithine N5-oxygenase: weak evidence
- PA5082, ABC transporter: weak evidence
- PA5083, hypothetical protein: weak evidence
- PA0387, non-canonical purine NTP pyrophosphatase: weak evidence
- PA4090, hypothetical protein: weak evidence
- PA1302, heme utilization protein: weak evidence
- PA4200, hypothetical protein: weak evidence
- potD (PA3610), polyamine transporter PotD: weak evidence
- PA0101, hypothetical protein: weak evidence
- PA4199, acyl-CoA dehydrogenase: weak evidence
- PA4198, acyl-CoA synthetase: weak evidence
- PA4986, oxidoreductase: weak evidence
- PA4987, transcriptional regulator: weak evidence
- PA5229, hypothetical protein: weak evidence
- PA4881, hypothetical protein: weak evidence
- PA1873, hypothetical protein: weak evidence
- PA1872, hypothetical protein: weak evidence
- PA3268, TonB-dependent receptor: weak evidence
- leuB (PA3118), 3-isopropylmalate dehydrogenase: weak evidence
- PA3900, transmembrane sensor: weak evidence
- oprG (PA4067), outer membrane protein OprG: weak evidence
- PA3410, ECF subfamily sigma-70 factor: weak evidence
- hasAp (PA3407), heme acquisition protein HasAp: weak evidence
- PA1925, hypothetical protein: weak evidence
- PA0096, hypothetical protein: weak evidence
- PA0097, hypothetical protein: weak evidence
- PA0098, 3-oxoacyl-ACP synthase: weak evidence
- PA0099, hypothetical protein: weak evidence
- bfiS (PA4197), protein BfiS: weak evidence
- bfiR (PA4196), protein BfiR: weak evidence
- PA2380, hypothetical protein: weak evidence
- dadA2 (PA5084), oxidoreductase: weak evidence
- PA1631, acyl-CoA dehydrogenase: weak evidence
- PA1924, hypothetical protein: weak evidence
- PA1923, cobaltochelatase subunit CobN: weak evidence
- PA1922, TonB-dependent receptor: weak evidence
- PA1630, transcriptional regulator: weak evidence
- PA0492, hypothetical protein: weak evidence
- hasR (PA3408), heme uptake outer membrane receptor HasR: weak evidence
- PA1342, ABC transporter: weak evidence

Targets with no stated sign (2):
- pvdS (PA2426), extracytoplasmic-function sigma-70 factor: weak evidence
- PA3899, RNA polymerase sigma factor: weak evidence
